LM5-mediated survival
Inhibition of Integrin-mediated Crosstalk with Epidermal Growth Factor Receptor/Erk or Src Signaling Pathways in Autophagic Prostate Epithelial Cells Induces Caspase-independent Death. Mathew J. Edick, et al. Mol Biol Cell. 2007 Jul;18(7):2481-2490. PMC1924805, Figure 8

Model for LM5-mediated survival. Adhesion of growth factor-deprived PECs to LM5 via α3β1 and α6β4 integrin mediates cell survival by maintaining starvation-induced autophagy. Signaling via α3β1 to Erk through EGFR or through Src is also required for cell survival. The PI-3K/Akt pathway is not activated on LM5 and not required for survival. Disruption of either the EGFR/Erk or Src pathway leads to caspase-independent cell death, due to the generation of reactive oxygen species (ROS), whereas disruption of autophagy leads to caspase activation and death.

Candidate Homo sapiens genes, from OCR of the figure and alias matching: MAPK1, CASP4, CASP12, CASP10, MAPK3, EGFR, CASP7, PIK3CA, PIK3CD, CASP6, CASP9, SART3, CASP14, MAP2K2, MAP2K1, PIK3R4, PIK3CB, PIK3CG, PIK3R6, CASP5, CASP3, SRC, CASP8, CASP2, CASP1, PIK3R5, PIK3R3
